Organism: Drosophila melanogaster

Ligands in cell-cell communication lists:
1. BthD (Selenoprotein BthD): listed by FlyPhoneDB2; other; low rank; prediction
2. [this receptor] (Fasciclin-2): listed by FlyPhoneDB2; other; high rank; annotation

Receptor: Fas2
Protein name: Fasciclin-2